Activation, AhR leads to Decrease, sox9 expression
Key event relationship 2688, AOP-Wiki
Upstream event: Activation, AhR
Downstream event: Decrease, sox9 expression

Taxa (evidence): zebrafish (high), human (moderate), Salmo salar (moderate), Sebastiscus marmoratus (high)
Life stages: Embryo (high), Development (high)
Sex: Unspecific (high)

Part of:
- Aryl hydrocarbon receptor activation leading to early life stage mortality via sox9 repression induced impeded craniofacial development (AOP 455)
- Aryl hydrocarbon receptor activation leading to early life stage mortality via sox9 repression induced cardiovascular toxicity (AOP 456)

Description:
- The Ahr is a ligand activated transcription factor that is capable of regulating gene expression of several genes, all belonging to the Ahr signaling cascade (Larigot et al., 2018).
- Canonical Ahr signaling involves receptor translocation from the cytoplasm to the nucleus, followed by Ahr-ARNT heterodimerization. The heterodimer then recognizes Aryl hydrocarbon response elements (AHREs) in the promoter regions of different genes to regulate their expression (Swanson 2002). Indirect gene regulation is also possible, with the downstream target genes interacting with other signaling pathways (Mathew et al., 2008).
- Sox9 is one proposed indirect gene within the Ahr signaling cascade. Sox9b, one of two paralogs of the sox9 gene in zebrafish, is one of the most reduced transcripts in the jaw upon TCDD exposure in zebrafish (Xiong et al., 2008). Thus, there exists a non-adjacent relationship between Ahr activation and the repression of sox9.

Weight of evidence:
KER 2688 concordance table: https://aopwiki.org/system/dragonfly/production/2022/10/20/7inngdvxht_Concordance_Table_AHR_to_sox9_clean.pdf

Biological plausibility:
- Evidence for biological plausibility comes from Ahr’s ability to interact with several molecular signaling pathways, including the Wnt-beta catenin pathway (Mathew et al. 2008). Sox9 is one important member of the Wnt-beta catenin signaling pathway, specifically as it relates to chondrogenesis (Sinha et al., 2021; Topol et al., 2009).

Empirical evidence:
Empirical evidence and essentiality of KEup for KEdown to occur
- Developing zebrafish exposed to 1ng/mL TCDD significantly repress sox9b (one of two paralogs of sox9 in zebrafish) by approximately 2-fold in the heart tissue at 72 hours post fertilization (hpf) (Hofsteen et al., 2013).
- sox9b is significantly repressed in 72-hpf whole animal zebrafish exposed to 2nM TCDD (Jenny et al., 2009). In the same study, knockdown of AHRRb caused a significant decrease in sox9b mRNA expression in the absence of TCDD exposure, suggesting some level of endogenous Ahr control of sox9.
- Whole animal zebrafish exposed to a concentration range of TCDD significantly repress sox9b from 0.5 ng/mL exposure concentration, with cyp1a, a biomarker of Ahr activation, significantly induced from 0.0625 ng/mL (Garcia et al., 2018b).
- A sox9b reporter zebrafish line exposed to 1ng/mL TCDD showed a trend for sox9b repression measured using qRT-PCR (Garcia et al., 2017).
- 96-hpf zebrafish exposed to 1ng/mL TCDD induces cyp1a and represses sox9b in parallel in isolated jaw tissue over multiple time points after exposure (Xiong et al., 2008).
- In regenerating fin tissue after 2 or 3 days post caudal fin amputation of 48-hpf zebrafish exposed to 1ng/mL TCDD, sox9b was one of the most repressed transcripts (Mathew et al., 2008).
- Additionally, one of the most repressed genes in caudal fins from adult zebrafish IP injected with TCDD was also sox9b (Andreasen et al., 2006).
- In whole atlantic salmon larvae exposed to 1 or 10 ng/L PCB-77, sox9 mRNA was significantly reduced (by 50% compared to controls) only till 500 dd, after which, non-significant or significant increases were detected at both concentrations (Olufsen and Arukwe 2011).
- In A549 pulmonary epithelial cells, individual exposures to TCDD, the PAHS Benzo[a]pyrene and benzo[k]fluoranthene, as well as a non-cytotoxic concentration of ambient aerosol particle fraction PM0.5, significantly repressed sox9 expression while also inducing cyp1a expression (Prochazkova et al., 2018; Simeckova et al., 2019).
- Developing zebrafish exposed to 0.5, 5, and 50 nM pyrene (a known Ahr activating chemical), had concentration-dependent significant sox9 repression in the craniofacial skeleton (seen using in situ hybridization), as well as concentration-dependent craniofacial deformations (Shi et al., 2012).
- Ahr2 knockout zebrafish with 1ng/mL TCDD exposure did not have significantly reduced sox9b expression at 48 hpf (Garcia et al., 2018a).
-
In one study, adult white sturgeon were exposed to equipotent concentrations of TCDD, PCB-77, and BaP. Repression of sox9 transcript was identified in the livers of fish exposed to all three chemicals (Doering et al., 2016).

Uncertainties and inconsistencies:
- Whole animal zebrafish exposed to several individual PAHs, many of whom significantly induce cyp1a by 48 hpf, do not cause significant repression of sox9b (Garcia et al., 2018b). The PAHs are retene, benzo[j]fluoranthene, benzo[k]fluoranthene, dibenzo[a,h]pyrene, benzo[b]fluoranthene, fluoranthene, phenanthrene, and 9-methylanthracene. Dibenzo[a,i]pyrene was the only PAH from the list that showed a trend for sox9b reduction. One explanation is that the possible tissue-specific sox9b repression was not enough to capture expression changes in this whole-animal study where zebrafish were exposed to Ahr activators not as strong as TCDD.
- A microarray study investigating gene expression changes in the jaw primordium of zebrafish exposed to TCDD from 1 to 24 hpf did not include either paralog of sox9 in the top downregulated gene list (Planchart and Mattingly 2010). It is possible that sox9 was not present in the microarray.
- In a human glioblastoma cell culture study, sox9 was repressed when ARNT2 was knocked down, in addition to the study identifying potential binding regions of ARNT2 in the regulatory region of sox9 (Bogeas et al., 2018). While no functional studies were conducted, it is possible that there may be cell-specific direct regulation of sox9 by Ahr/ARNT.
- In frozen human lung tumor samples, expression of sox9 was significantly higher in smokers compared to in samples from non-smokers. Additionally, in adenocarcinomas in smoking women, sox9 expression was relatively high. Of note, these results were accompanied by the lack of induction of Ahr expression (Szymanowska-Narloch et al., 2013).

Quantitative understanding:
- Whole animal zebrafish have sox9b significantly reduced from 0.5 ng/mL exposure concentration, with trends in repression seen from 0.125 ng/mL TCDD exposure (Garcia et al., 2018b).
- Developing zebrafish at 96 hpf were exposed to TCDD, and their jaws were isolated for measurement of gene expression by microarray. By 12 hours post exposure (hpe), sox9b was the most strongly affected gene, with an almost 15-fold reduction compared to control animals (Xiong et al., 2008).

Taxonomic applicability:
- The relationship between Ahr activation and sox9 repression is best studied in developing zebrafish. Some supporting evidence comes from salmon larvae, as well as human lung cells, suggesting that this relationship is highly evolutionarily conserved among vertebrates (at least), but also likely tissue-specific.

References:
Andreasen EA, Mathew LK, Tanguay RL. 2006. Regenerative growth is impacted by tcdd: Gene expression analysis reveals extracellular matrix modulation. Toxicol Sci. 92(1):254-269.
Bogeas A, Morvan-Dubois G, El-Habr EA, Lejeune FX, Defrance M, Narayanan A, Kuranda K, Burel-Vandenbos F, Sayd S, Delaunay V et al. 2018. Changes in chromatin state reveal arnt2 at a node of a tumorigenic transcription factor signature driving glioblastoma cell aggressiveness. Acta Neuropathol. 135(2):267-283.
Doering JA, Tang S, Peng H, Eisner BK, Sun J, Giesy JP, Wiseman S, Hecker M. 2016. High conservation in transcriptomic and proteomic response of white sturgeon to equipotent concentrations of 2, 3, 7, 8-tcdd, pcb 77, and benzo [a] pyrene. Environmental Science & Technology. 50(9):4826-4835.
Garcia GR, Goodale BC, Wiley MW, La Du JK, Hendrix DA, Tanguay RL. 2017. In vivo characterization of an ahr-dependent long noncoding rna required for proper sox9b expression. Mol Pharmacol. 91(6):609-619.
Garcia GR, Bugel SM, Truong L, Spagnoli S, Tanguay RL. 2018a. Ahr2 required for normal behavioral responses and proper development of the skeletal and reproductive systems in zebrafish. PLoS One. 13(3):e0193484.
Garcia GR, Shankar P, Dunham CL, Garcia A, La Du JK, Truong L, Tilton SC, Tanguay RL. 2018b. Signaling events downstream of ahr activation that contribute to toxic responses: The functional role of an ahr-dependent long noncoding rna (slincr) using the zebrafish model. Environ Health Perspect. 126(11):117002.
Hofsteen P, Plavicki J, Johnson SD, Peterson RE, Heideman W. 2013. Sox9b is required for epicardium formation and plays a role in tcdd-induced heart malformation in zebrafish. Molecular Pharmacology. 84(3):353-360.
Jenny MJ, Karchner SI, Franks DG, Woodin BR, Stegeman JJ, Hahn ME. 2009. Distinct roles of two zebrafish ahr repressors (ahrra and ahrrb) in embryonic development and regulating the response to 2,3,7,8-tetrachlorodibenzo-p-dioxin. Toxicological Sciences. 110(2):426-441.
Larigot L, Juricek L, Dairou J, Coumoul X. 2018. Ahr signaling pathways and regulatory functions. Biochim Open. 7:1-9.
Mathew LK, Sengupta SS, Ladu J, Andreasen EA, Tanguay RL. 2008. Crosstalk between ahr and wnt signaling through r-spondin1 impairs tissue regeneration in zebrafish. FASEB J. 22(8):3087-3096.
Olufsen M, Arukwe A. 2011. Developmental effects related to angiogenesis and osteogenic differentiation in salmon larvae continuously exposed to dioxin-like 3,3',4,4'-tetrachlorobiphenyl (congener 77). Aquat Toxicol. 105(3-4):669-680.
Planchart A, Mattingly CJ. 2010. 2,3,7,8-tetrachlorodibenzo-p-dioxin upregulates foxq1b in zebrafish jaw primordium. Chem Res Toxicol. 23(3):480-487.
Prochazkova J, Strapacova S, Svrzkova L, Andrysik Z, Hyzdalova M, Hruba E, Pencikova K, Libalova H, Topinka J, Klema J et al. 2018. Adaptive changes in global gene expression profile of lung carcinoma a549 cells acutely exposed to distinct types of ahr ligands. Toxicol Lett. 292:162-174.
Shi X, He C, Zuo Z, Li R, Chen D, Chen R, Wang C. 2012. Pyrene exposure influences the craniofacial cartilage development of sebastiscus marmoratus embryos. Mar Environ Res. 77:30-34.
Simeckova P, Marvanova S, Kulich P, Kralikova L, Neca J, Prochazkova J, Machala M. 2019. Screening of cellular stress responses induced by ambient aerosol ultrafine particle fraction pm0.5 in a549 cells. Int J Mol Sci. 20(24).
Sinha A, Fan VB, Ramakrishnan AB, Engelhardt N, Kennell J, Cadigan KM. 2021. Repression of wnt/beta-catenin signaling by sox9 and mastermind-like transcriptional coactivator 2. Sci Adv. 7(8).
Swanson HI. 2002. DNA binding and protein interactions of the ahr/arnt heterodimer that facilitate gene activation. Chem-Biol Interact. 141(1-2):63-76.
Szymanowska-Narloch A, Jassem E, Skrzypski M, Muley T, Meister M, Dienemann H, Taron M, Rosell R, Rzepko R, Jarzab M et al. 2013. Molecular profiles of non-small cell lung cancers in cigarette smoking and never-smoking patients. Adv Med Sci. 58(2):196-206.
Topol L, Chen W, Song H, Day TF, Yang Y. 2009. Sox9 inhibits wnt signaling by promoting beta-catenin phosphorylation in the nucleus. J Biol Chem. 284(5):3323-3333.
Xiong KM, Peterson RE, Heideman W. 2008. Aryl hydrocarbon receptor-mediated down-regulation of sox9b causes jaw malformation in zebrafish embryos. Mol Pharmacol. 74(6):1544-1553.